Dihydroalprenolol
Oryctolagus cuniculus, Comparative Toxicogenomics Database, MeSH D004082

Dihydroalprenolol binds to protein:
- ADRB1, ADRB2 (PMID 2462161)

Interactions in context:
- Atenolol inhibits the reaction [Dihydroalprenolol binds to ADRB1 protein] (PMID 2462161)
- Carvedilol inhibits the reaction [Dihydroalprenolol binds to ADRB1 protein] (PMID 2462161)
- Labetalol inhibits the reaction [Dihydroalprenolol binds to ADRB1 protein] (PMID 2462161)
- Nebivolol inhibits the reaction [Dihydroalprenolol binds to ADRB1 protein] (PMID 2462161)
- Pindolol inhibits the reaction [Dihydroalprenolol binds to ADRB1 protein] (PMID 2462161)
- Propranolol inhibits the reaction [Dihydroalprenolol binds to ADRB1 protein] (PMID 2462161)
- Atenolol inhibits the reaction [Dihydroalprenolol binds to ADRB2 protein] (PMID 2462161)
- Carvedilol inhibits the reaction [Dihydroalprenolol binds to ADRB2 protein] (PMID 2462161)
- Labetalol inhibits the reaction [Dihydroalprenolol binds to ADRB2 protein] (PMID 2462161)
- Pindolol inhibits the reaction [Dihydroalprenolol binds to ADRB2 protein] (PMID 2462161)
- Propranolol inhibits the reaction [Dihydroalprenolol binds to ADRB2 protein] (PMID 2462161)
